nicotinate methyltransferase
Rhea reaction RHEA:85447

Enzyme classification: EC 2.1.1.401, nicotinate methyltransferase
Equation: nicotinate + S-adenosyl-L-methionine = methyl nicotinate + S-adenosyl-L-homocysteine
Left side:
- nicotinate: CHEBI:32544; formula C6H4NO2, charge -1; SMILES O=C([O-])c1cccnc1
- S-adenosyl-L-methionine [S-adenosyl-L-methionine zwitterion]: CHEBI:59789; formula C15H23N6O5S, charge 1; SMILES C[S+](CC[C@H]([NH3+])C(=O)[O-])C[C@H]1O[C@@H](n2cnc3c(N)ncnc32)[C@H](O)[C@@H]1O
Right side:
- methyl nicotinate: CHEBI:134761; formula C7H7NO2, charge 0; SMILES COC(=O)c1cccnc1
- S-adenosyl-L-homocysteine [S-adenosyl-L-homocysteine zwitterion]: CHEBI:57856; formula C14H20N6O5S, charge 0; SMILES Nc1ncnc2c1ncn2[C@@H]1O[C@H](CSCC[C@H]([NH3+])C(=O)[O-])[C@@H](O)[C@H]1O
Reaction SMILES (left to right): O=C([O-])C1=CC=CN=C1.C[S+](CC[C@H]([NH3+])C(=O)[O-])C[C@H]1O[C@@H](N2C=NC3=C2N=CN=C3N)[C@H](O)[C@@H]1O>>COC(=O)C1=CC=CN=C1.NC1=NC=NC2=C1N=CN2[C@@H]1O[C@H](CSCC[C@H]([NH3+])C(=O)[O-])[C@@H](O)[C@H]1O
Status: approved, chemically balanced.
Cross-references: MetaCyc RXN-25042; KEGG R13500

Enzymes curated in Swiss-Prot (1 proteins, 1 organisms):
- Arabidopsis thaliana (Mouse-ear cress): NAMT1, Nicotinate methyltransferase 1 (F4JW89; physiological direction left-to-right; experimental; PMID:30055263)

Literature: PMID:30055263
